LCOR: pathway-derived functional interactions
Reactome functional interaction network. Organism: Homo sapiens.

LCOR is acted on by [expression control] E2F1, GATA1.
LCOR is functionally linked, without direction, to [same complex, shared input] ESR1.